Organism: Homo sapiens
Source: UniProt family, family

Members (26):
- ALG5, B3GNTL1, B4GALNT1, B4GALNT2, DPM1, GALNT1, GALNT10, GALNT11, GALNT12, GALNT13, GALNT14, GALNT15, GALNT16, GALNT17, GALNT18, GALNT2, GALNT3, GALNT4, GALNT5, GALNT6, GALNT7, GALNT8, GALNT9, GALNTL5, GALNTL6, UGCG

Category: Glycosyltransferase 2